Organism: Saccharomyces cerevisiae S288C
Source: YHTP2008, clusters from affinity purification and mass spectrometry

Subunits:
1. MEX67
2. NUP120
3. NUP145
4. NUP84
5. NUP85
6. SEC13
7. SEC31
8. SEH1
9. YBL104C

Related known complex: NUP84 complex; COPII

Complex: High-throughput cluster 29